5-[[(4,7-Dihydroxy-2-oxo-2H-1-benzopyran-3-yl)amino]carbonyl]-4-methyl-1H-pyrrole-3-carboxylate
KEGG compound C20637

## Properties
- Formula: C16H12N2O7
- Exact mass: 344.0645
- Mol weight: 344.27

## Reactions
- 3-Methylpyrrole-2,4-dicarboxylic acid + 3-Amino-4,7-dihydroxycoumarin + ATP <=> 5-[[(4,7-Dihydroxy-2-oxo-2H-1-benzopyran-3-yl)amino]carbonyl]-4-methyl-1H-pyrrole-3-carboxylate + AMP + Diphosphate (R06777)
- 5-[[(4,7-Dihydroxy-2-oxo-2H-1-benzopyran-3-yl)amino]carbonyl]-4-methyl-1H-pyrrole-3-carboxylate + 3-Amino-4,7-dihydroxycoumarin + ATP + 2 S-Adenosyl-L-methionine <=> Coumermic acid + AMP + Diphosphate + 2 S-Adenosyl-L-homocysteine (R06778)

## Pathways
- Novobiocin biosynthesis (map00401)
- Biosynthesis of secondary metabolites (map01110)

## Cross-references
- PubChem: 172232361
